Genetic regulation of RNA splicing in human pancreatic islets
Genetic regulation of RNA splicing in human pancreatic islets. Goutham Atla, et al. Genome Biol. 2022;23:196. PMC9479353, F5

Islet QTLs that co-localize with T2D signals target distinct pathways. a STRING v11.5 was used to analyze 106 genes with sQTLs or eQTLs co-localizing with T2D or glycemic traits, including previously reported eQTLs. We only considered genes with known or presumed protein-coding function, and not exclusively expressed in non-endocrine cells according to single cell RNA-seq. We allowed for inflation of ≤ 5 interactors, and used default (>0.4) confidence scores. Shown are two networks with >3 components, one populated by components of heterotrimeric G protein signaling, and another by genes involved in eIF3 translational initiation. Genes are colored as indicated in the legend; other interactors added through STRING analysis are shaded gray. b Manual curation was used to illustrate the relationship between components of the G protein-mediated insulinotropic pathway targeted by islet QTLs linked to T2D and related traits

Automatic matches of the figure's words to Homo sapiens gene names (unchecked): ADRA2A, RGS17, RGS19, VSNL1, GLP1R, ADCY5, GPSM1, PDE8B, GNAI3, EIF3M, RPL8, EIF3C, EIF3E, RPL18A, RPS12, EIF3D, RPL19
